Pathway: ethanolamine degradation
Organism: Escherichia coli O1:K1 / APEC

Class: Amine and polyamine degradation

Member: Ethanolamine ammonia-lyase small subunit, gene eutC (Ecok1_23500), UniProt A1ADV4, EC 4.3.1.7
  ethanolamine = acetaldehyde + NH4(+) [RHEA:15313]
  Cofactors: adenosylcob(III)alamin
  Location: Bacterial microcompartment
  Evidence for the pathway: by sequence model
